Pentose phosphate pathway in Pongo abelii (Sumatran orangutan) (Pongo pygmaeus abelii)

Class: Carbohydrate degradation

Member: Transketolase, gene TKT, UniProt Q5R4C1, EC 2.2.1.1
  D-sedoheptulose 7-phosphate + D-glyceraldehyde 3-phosphate = aldehydo-D-ribose 5-phosphate + D-xylulose 5-phosphate [RHEA:10508]
  Cofactors: Mg(2+), Ca(2+), Mn(2+), Co(2+), thiamine diphosphate
  Function: Catalyzes the transfer of a two-carbon ketol group from a ketose donor to an aldose acceptor, via a covalent intermediate with the cofactor thiamine pyrophosphate (By similarity). Thus, catalyzes the reversible transfer of a two-carbon ketol group from sedoheptulose-7-phosphate to glyceraldehyde-3-phosphate, producing xylulose-5-phosphate and ribose-5-phosphate (By similarity). The phosphate group of the substrate plays a role in stabilizing the substrate-thiamine intermediate while preventing the formation of the reactive enamine intermediate (By similarity). Can also use fructose-6-phosphate as a ketose donor (By similarity).
  Evidence for the pathway: curator inference
